FLVCR2 (Homo sapiens): relations recorded in Comparative Toxicogenomics Database
This database curates links between chemicals and genes. Its gene-to-gene pairs are inferred by rule, often only because both genes are linked to the same chemical, so the cited papers may not show a direct effect.

FLVCR2 has its expression controlled by NOG [PMID 27188386]; TGFB1 [PMID 30165855].
FLVCR2 is affected by 17beta-estradiol [PMID 30165855, 31614463]; 2,3,7,8-tetrachlorodibenzodioxine [PMID 22903824]; 4,4'-sulfonyldiphenol [PMID 27685785, 30951980]; Copper [PMID 20971185]; Delta(9)-tetrahydrocannabinol [PMID 29691375]; N(alpha)-methyl-L-tryptophan [PMID 31054353]; S-(1,2-dichlorovinyl)-L-cysteine [PMID 35811015]; all-trans-retinoic acid [PMID 33167477]; benzo[a]pyrene [PMID 27901495, 30157460]; benzo[e]pyrene [PMID 30157460]; cadmium dichloride [PMID 25596134]; chloroacetaldehyde [PMID 25596134]; cidofovir anhydrous [PMID 25596134]; cisplatin [PMID 25596134]; clodronic acid [PMID 25596134]; copper(II) sulfate [PMID 19549813]; cyclosporin A [PMID 20106945, 25596134]; dioxygen [PMID 25596134]; dorsomorphin [PMID 27188386]; doxorubicin [PMID 29803840]; formaldehyde [PMID 28937961]; ifosfamide [PMID 25596134]; lipopolysaccharide [PMID 35811015]; methapyrilene [PMID 30157460]; nickel atom [PMID 25583101].
FLVCR2 is affected by paracetamol [PMID 21420995]; perfluorooctane-1-sulfonic acid [PMID 32588087]; protein kinase inhibitor [PMID 28003376]; quercetin [PMID 21632981]; sodium arsenite [PMID 34032870]; sodium dichromate [PMID 17685462]; sulforaphane [PMID 31838189]; sunitinib [PMID 31533062]; trichostatin A [PMID 24935251]; valproic acid [PMID 23179753, 24383497, 24935251, 25979313, 28001369]; vorinostat [PMID 26272509, 27188386].